GRK7
Type: protein
Organism: Homo sapiens
Identifier: Q8WTQ7
Protein name: Opsin kinase GRK7

Curated causal relations that act on it:
1. PKA (protein family: PRKACA, PRKACG, PRKACB) up-regulates the activity of GRK7 by phosphorylation at Ser36 (ELQRRRRsLALPGLQ).
  Evidence (PMID 18803695; Xenopus laevis, retina): Recently, we have defined sites of phosphorylation by cAMP-dependent protein kinase (PKA) in the amino termini of both GRK1 and GRK7 in vitro. To determine the conditions under which GRK7 is phosphorylated in vivo, we have generated an antibody that recognizes GRK7 phosphorylated on Ser36, the PKA phosphorylation site. Using this phospho-specific antibody, we have shown that GRK7 is phosphorylated in vivo and is located in the cone inner and outer segments of mammalian, amphibian and fish retinas. The conservation of phosphorylation at Ser36 in GRK7 in these different species (which span a 400 million-year evolutionary period), and its light-dependent regulation, indicates that phosphorylation plays an important role in the function of GRK7
2. PKA (protein family: PRKACA, PRKACG, PRKACB) down-regulates the activity of GRK7 by phosphorylation at Ser36 (ELQRRRRsLALPGLQ), Ser23 (YLQARKPsDCDSKEL).
  Evidence (PMID 15946941; in vitro; done): PKA Phosphorylates GRK7 on Ser23 and Ser36. Phosphorylation by PKA inhibits GRK7 activity
  Evidence (PMID 15946941; Homo sapiens): Phosphorylation of GRK1 and GRK7 by cAMP-dependent Protein Kinase Attenuates Their Enzymatic Activities   We also determined that cAMP-dependent protein kinase (PKA) phosphorylates GRK1 at Ser(21) and GRK7 at Ser(23) and Ser(36) in vitro. These sites are also phosphorylated when FLAG-tagged GRK1 and GRK7 are expressed in HEK-293 cells treated with forskolin to stimulate the endogenous production of cAMP and activation of PKA.
  Evidence (PMID 15946941; in vitro): We also determined that cAMP-dependent protein kinase (PKA) phosphorylates GRK1 at Ser(21) and GRK7 at Ser(23) and Ser(36) in vitro. These sites are also phosphorylated when FLAG-tagged GRK1 and GRK7 are expressed in HEK-293 cells treated with forskolin to stimulate the endogenous production of cAMP and activation of PKA.Phosphorylation of GRK1 and GRK7 by PKA reduces the ability of GRK1 and GRK7 to phosphorylate rhodopsin in vitro.
3. GRK7 (Opsin kinase GRK7) acts, with unknown effect, on GRK7 by phosphorylation at Ser490 (YAKDIAEiDDFSEVR).
  Evidence (PMID 15946941; Homo sapiens): In the absence of PKA, GRK1 and GRK7 are autophosphorylated   The mutants, S490A-GRK7 and S490E-GRK7, do not undergo autophosphorylation, indicating that Ser490 is the only autophosphorylation site in GRK7